Organism: Homo sapiens
Source: CORUM
Cell line: blood serum, pleural fluid
Purification: molecular sieving; electrophoretic mobility shift assay
Reference: PMID 17511605

Subunits (3):
- CP (ceruloplasmin): Ceruloplasmin
- MPO (myeloperoxidase): Myeloperoxidase
- LTF (lactotransferrin): Lactotransferrin

Complex: CP-LTF-MPO complex
The fact that CP provides the incorporation of oxidized iron into LF also suggests the participation of the triple CP–LF–MPO complex in protective reactions in the organism.
Synonyms: CP–LF–MPO complex
Functions: defense response; response to oxidative stress
